TAF1 (TAF1 RNA polymerase II, TATA box binding protein (TBP)-associated factor, 250kDa)
Signalling relations curated in SPIKE. Organism: Homo sapiens.

- Member of: TAFs (family)
- Downstream: TAF1 activates (+) BH3 fam by acetylation, acting on BCL2L11 [Allis 2007, PMID 18022353]
- Downstream: TAF1 activates (+) CDKN1B by transcription regulation. TAF1 as a regulator for apoptosis in response to genotoxic stress. oNE OF THE MAIN TARGETS IN THE GENES CDKN1B (P27KIP1)/ [Kimura 2008, PMID 18684994]
- Interacts with: NF2 (IP) [PMID 16713569]; PSD2 (IP) [PMID 16713569]; H4C9 (IP) [PMID 16713569]; H4C5 (IP) [PMID 16713569]; H2BC13 (IP) [PMID 16713569]; H4C8 (IP) [PMID 16713569]; CCND1 (IP) [PMID 16713569]; H2BC17 (IP) [PMID 16713569]; H4C16 (IP) [PMID 16713569]; RELA (IP) [PMID 16713569]; H4C4 (IP) [PMID 16713569]; EYA3 (IP) [PMID 16713569]; H4C14 (IP) [PMID 16713569]; CNOT1 (IP) [PMID 16713569]; H4C13 (IP) [PMID 16713569]; APC (Y2H) [PMID 20936779]; STX16 (IP) [PMID 16713569]; FOXM1 [PMID 16965535]; H2BC9 (IP) [PMID 16713569]; GFI1B (IP) [PMID 16713569]; SNORD12C [PMID 15564746]; GTF2F1 (Y2H) [PMID 7590250, 17145710]; RBL1 (IP) [PMID 16713569]; UBTF (IP) [PMID 16713569]; RBL2 (IP) [PMID 16713569]
- Interacts with: ASF1A (IP) [PMID 16713569]; MDM2 (IP) [PMID 16713569]; TAF15 (IP) [PMID 16713569]; NUP133 (IP) [PMID 16713569]; NRG3 (IP) [PMID 16713569]; HMGB1 (IP) [PMID 16713569]; RANBP2 (Y2H) [PMID 20936779]; BRMS1 (Y2H) [PMID 17145710]; PLK1 (IP) [PMID 16713569]; H3-4 (IP) [PMID 16713569]; H4C3 (IP) [PMID 16713569]; MLH1 (IP) [PMID 16713569]; RB1 (IP) [PMID 9858607, 16713569]; H2BC14 (IP) [PMID 16713569]; HSF1 (IP) [PMID 16713569]; H4C2 (IP) [PMID 16713569]; H2BC7 (IP) [PMID 16713569]; EWSR1 (IP) [PMID 16713569]; FOS (IP) [PMID 16713569]; H4C1 (IP) [PMID 16713569]; DLL1 (IP) [PMID 16713569]; H4C12 (IP) [PMID 16713569]; EDF1 (IP) [PMID 16713569]; TP53 (IP) [PMID 16713569]; MAX (Y2H) [PMID 20936779]
- Interacts with: MSX1 (IP) [PMID 16713569]; TAF5 (IP) [PMID 16713569]; TAF7 (IP) [PMID 16713569]; TAF6 (IP) [PMID 16713569]; TAF2 (IP) [PMID 16713569]; TBP (IP) [PMID 7680771, 15564746, 16713569]; H4C11 (IP) [PMID 16713569]; CCNA2 (IP) [PMID 16713569]; ASF1B (IP) [PMID 16713569]; JUN (IP) [PMID 16713569]; GINS4 (IP) [PMID 16713569]; H2BC21 (IP) [PMID 16713569]; H4C6 (IP) [PMID 16713569]